Operon: mtfA
Organism: Escherichia coli K-12 MG1655
Source: RegulonDB 14.5
Location: 2043651-2044448, forward strand
Promoter sequences: the transcription start is the capital letter

Genes in order:
1. mtfA (b1976): Mlc titration factor

Transcription units:
- mtfA; repressed by Nac. Weak evidence.
